Methylglyoxal degradation in Prochlorococcus marinus (strain NATL2A)

Class: Secondary metabolite metabolism

Sub-pathway: (R)-lactate from methylglyoxal
Step 2 of 2: Hydroxyacylglutathione hydrolase, gene gloB (PMN2A_1889), UniProt Q46GM1, EC 3.1.2.6
  an S-(2-hydroxyacyl)glutathione + H2O = a 2-hydroxy carboxylate + glutathione + H(+) [RHEA:21864]
  Cofactors: Zn(2+)
  Evidence for the pathway: by sequence model
